TAO (Thousand and one amino acid (TAO) kinases)
Signalling relations curated in SPIKE. Organism: Homo sapiens.
Thousand and one amino acid (TAO) kinases are Ste20p-related MAP kinase kinase kinases (MAP3Ks) that activate p38 MAPK

Family with members: TAOK1, TAOK3, TAOK2